KCNJ3 (Homo sapiens): relations recorded in PathBank
These relations were computed from reaction records, so a cited paper may support only one of the underlying steps.

KCNJ3 catalyses a step that follows the step catalysed by SLC12A1 [PMID 7629105, 8640224, 9023774, 9230439, 9452476, 9831708 and 53 more].
KCNJ3 catalyses a step that precedes the step catalysed by SLC12A1 [PMID 7629105, 8640224, 9023774, 9230439, 9355073, 9452476 and 55 more].